MNXR194291: reaction in the MetaNetX namespace

Reaction: NADH + butan-2-one + H(+) = butan-2-ol + NAD(+)
Mass and charge balanced.
Compounds:
- NADH (MNXM10; chebi:57945), C21H27N7O14P2, charge -2, SMILES NC(=O)C1=CN([C@@H]2O[C@H](COP(=O)([O-])OP(=O)([O-])OC[C@H]3O[C@@H](N4C=NC5=C4N=CN=C5N)[C@H](O)[C@@H]3O)[C@@H](O)[C@H]2O)C=CC1
- butan-2-one (MNXM146122; chebi:28398), C4H8O, charge 0, SMILES CCC(C)=O
- H(+) (MNXM1; mnx:PROTON), H, charge 1, SMILES [H+]
- butan-2-ol (MNXM731152; chebi:35687), C4H10O, charge 0, SMILES CCC(C)O
- NAD(+) (MNXM8; chebi:57540), C21H26N7O14P2, charge -1, SMILES NC(=O)C1=CC=C[N+]([C@@H]2O[C@H](COP(=O)([O-])OP(=O)([O-])OC[C@H]3O[C@@H](N4C=NC5=C4N=CN=C5N)[C@H](O)[C@@H]3O)[C@@H](O)[C@H]2O)=C1

The same reaction in each source database:
- Rhea 64560: butan-2-ol + NAD(+) = butan-2-one + NADH + H(+)
